Dehydroepiandrosterone sulfate (cpd02774) in ModelSEED biochemistry

formula C19H27O5S, charge -1, mass 367.0; SMILES C[C@]12CC[C@H](OS(=O)(=O)[O-])CC1=CC[C@@H]1[C@@H]2CC[C@]2(C)C(=O)CC[C@@H]12; InChIKey CZWCKYRVOZZJNM-USOAJAOKSA-M

Synonyms: 17-oxoandrost-5-en-3beta-yl sulfate; 3beta-Hydroxyandrost-5-en-17-one 3-sulfate; 3beta-hydroxyandrost-5-en-17-one 3-sulfate anion; 3beta-hydroxyandrost-5-en-17-one 3-sulfate(1-); 3beta-sulfooxy-androst-5-en-17-one; DHEA sulfate; dehydro-epiandrosterone-sulfate; dehydroepiandrosterone 3-sulfate

KEGG C04555; MetaCyc DEHYDRO-EPIANDROSTERONE-SULFATE; ChEBI 57905; BiGG dheas

Formed in:
- 3-phosphoadenylylsulfate + DHA <=> Adenosine 3-5-bisphosphate + H+ + Dehydroepiandrosterone sulfate (rxn02445, EC 2.8.2.2)
- H2O [inside] + ATP [inside] + Dehydroepiandrosterone sulfate [inside] => ADP [inside] + Phosphate [inside] + H+ [inside] + Dehydroepiandrosterone sulfate [outside] (rxn55038)
Consumed in:
- H2O + Dehydroepiandrosterone sulfate => Sulfate + H+ + DHA (rxn02444, EC 3.1.6.2)
- O2 + Dehydroepiandrosterone sulfate + reduced [NADPH--hemoprotein reductase] <=> H2O + H+ + 3beta-sulfooxy-16alpha-hydroxy-androst-5-en-17-one + oxidized [NADPH--hemoprotein reductase] (rxn52424)